Curated chemical-gene interactions, Comparative Toxicogenomics Database
Organism: Homo sapiens

Interactions in context:
- CYP1A2 protein results in increased hydroxylation of the compound (PMID 9429232)
- CYP2C19 protein results in increased hydroxylation of the compound (PMID 9429232)
- CYP2C8 protein results in increased hydroxylation of the compound (PMID 9429232)
- CYP2C9 protein results in increased hydroxylation of the compound (PMID 9429232)
- 1-aminobenzotriazole inhibits the reaction [CYP2D6 protein results in increased hydroxylation of the compound] (PMID 15618748)
- CYP2D6 protein affects the metabolism of the compound (PMID 15801540)
- CYP2D6 protein results in increased hydrolysis of the compound (PMID 11377097)
- CYP2D6 protein results in increased hydroxylation of the compound (PMID 10933885, 12433797, 15258107)
- CYP2D6 protein results in increased metabolism of the compound (PMID 12401345, 12464242, 12467917)
- [CYP2D6 protein results in increased metabolism of the compound] which results in increased chemical synthesis of Ro 03-7410 (PMID 25084468)
- CYP2D6 protein results in increased oxidation of the compound (PMID 21964418)
- N-Methyl-3,4-methylenedioxyamphetamine inhibits the reaction [CYP2D6 protein results in increased metabolism of the compound] (PMID 16049126)
- perfluorooctane sulfonic acid inhibits the reaction [CYP2D6 protein results in increased oxidation of the compound] (PMID 21964418)
- Quinidine inhibits the reaction [CYP2D6 protein results in increased hydrolysis of the compound] (PMID 11377097)
- Quinidine inhibits the reaction [CYP2D6 protein results in increased metabolism of the compound] (PMID 12569440)
- rabeprazole-thioether inhibits the reaction [CYP2D6 protein results in increased hydroxylation of the compound] (PMID 15258107)

Compound: bufuralol (MeSH C010831)
